Caption: Schematic overview of synthesis pathway (a) and expression constructs containing the pathway genes (b). GPP and FPP are synthesized by IspA* and IspA, respectively, through condensations of DMAPP and IPP, generated from the MVA pathway. NudB catalyzes dephosphorylation of IPP, DMAPP, GPP, and FPP into IP, DMAP, GP, and FP, respectively. AphA catalyzes hydrolysis of IP, DMAP, GP, and FP into isoprenol, prenol, geraniol, and farnesol, respectively. Chloramphenicol acetyltransferase (CAT) is responsible for transformation of isoprenol, prenol, and geraniol into their corresponding acetate esters. An alcohol dehydrogenase, YjgB oxidizes geraniol and farnesol into citral and farnesal, respectively. An unknown acetyl transferase (ATF) is involved in transformation of farnesol into farnesyl acetate. Solid colored arrows and black bent arrows represent genes and promoters, respectively. Abbreviations of the pathway intermediates are as follows: MVA, mevalonate; IPP, isopentenyl diphosphate; DMAPP, dimethylallyl diphosphate; GPP, geranyl diphosphate; FPP, farnesyl diphosphate; IP, isopentenyl phosphate; DMAP, dimethylallyl phosphate; GP, geranyl phosphate; FP, farnesyl phosphate. The abbreviations of enzymes are as follows: NudB, dihydroneopterin triphosphate diphosphatase; IspA, farnesyl diphosphate synthase; AphA, acid phosphatase; IspA*, IspA mutant of geranyl diphosphate synthase; MvaE, bifunctional acetoacetyl-CoA thiolase and HMG-CoA reductase; MvaS, HMG-CoA synthase; MvaK1, mevalonate kinase; MvaK2, phosphomevalonate kinase; MvaD, mevalonate diphosphate decarboxylase; IDI, isopentenyl diphosphate isomerase; CAT, chloramphenicol acetyltransferase; YjgB NADPH-dependent aldehyde reductases; ?ATF, unknown acetyl transferase of E. coli
Paper: Metabolic engineering of Escherichia coli for production of mixed isoprenoid alcohols and their derivatives. Bakht Zada, et al. Biotechnol Biofuels. 2018;11:210. PMC6058358, F1
Pathway figure: Schematic overview of synthesis pathway (a) and expression constructs containing the pathway genes (b)
